Reaction: 3 H(+) (MNXM1) + 1-phosphatidyl-1D-myo-inositol 3,5-bisphosphate (MNXM731561) + H2O (WATER) = a 1-phosphatidyl-1D-myo-inositol 5-phosphate (MNXM726039) + phosphate (MNXM9)
Mass and charge balanced.
Compounds:
- H(+) (MNXM1; mnx:PROTON), H, charge 1, SMILES [H+]
- 1-phosphatidyl-1D-myo-inositol 3,5-bisphosphate (MNXM731561; metacycM:1-PHOSPHATIDYL-1D-MYO-INOSITOL-35-BISPH), C11H14O19P3*2, charge -5, SMILES [*]C(=O)OC[C@H](COP(=O)([O-])O[C@@H]1[C@H](O)[C@H](OP(=O)([O-])[O-])[C@@H](O)[C@H](OP(=O)([O-])[O-])[C@H]1O)OC([*])=O
- H2O (WATER; mnx:WATER), H2O, charge 0, SMILES [H]O[H]
- a 1-phosphatidyl-1D-myo-inositol 5-phosphate (MNXM726039; metacycM:1-PHOSPHATIDYL-1D-MYO-INOSITOL-5-PHOSPHA), C11H18O16P2*2, charge 0, SMILES [*]C(=O)OC[C@H](COP(=O)(O)O[C@H]1[C@H](O)[C@@H](OP(=O)(O)O)[C@H](O)[C@@H](O)[C@H]1O)OC([*])=O
- phosphate (MNXM9; chebi:43474), HO4P, charge -2, SMILES [H]OP(=O)([O-])[O-]

The same reaction in each source database:
- MetaCyc: 1-phosphatidyl-1D-myo-inositol 3,5-bisphosphate + H2O => a 1-phosphatidyl-1D-myo-inositol 5-phosphate + phosphate

Names: phosphatidylinositol-3,5-bisphosphate 3-phosphatase
EC numbers: 3.1.3.95 (phosphatidylinositol-3,5-bisphosphate 3-phosphatase)
Source identifiers: MetaCyc RXN-10958
MetaNetX MNXR146025
